S-(4-methylthiobutylhydroximoyl)-L-cysteine (cpd24789) in ModelSEED biochemistry

formula C8H16N2O3S2, charge 0, mass 252.0; SMILES CSCCC/C(=N/O)SC[C@H]([NH3+])C(=O)[O-]; InChIKey RHJXZAWQBJGJJP-FQUWQITNSA-N

Synonyms: (E)-1-(L-cystein-S-yl)-N-hydroxy-omega-(methylsulfanyl)butan-1-imine; (Z)-1-(L-cystein-S-yl)-N-hydroxy-omega-(methylsulfanyl)butan-1-imine

MetaCyc CPD-7546

Formed in:
- 2 NADPH + O2 + L-Cysteine + 4-Methylthiobutanaldoxime => 2 H2O + 2 NADP + S-(4-methylthiobutylhydroximoyl)-L-cysteine (rxn23782)
- H2O + 4-methylthiobutylhydroximoyl-cysteinylglycine <=> Glycine + S-(4-methylthiobutylhydroximoyl)-L-cysteine (rxn43940)
- NADPH + O2 + H+ + L-Cysteine + 4-Methylthiobutanaldoxime => 2 H2O + NADP + S-(4-methylthiobutylhydroximoyl)-L-cysteine (rxn46640)
Consumed in:
- H2O + S-(4-methylthiobutylhydroximoyl)-L-cysteine => NH3 + Pyruvate + H+ + 4-Methylthiobutylthiohydroximate (rxn24582, EC 4.4.1.-)